Organism: Papio hamadryas (Hamadryas baboon)

Member: Cytochrome c oxidase subunit 7C, mitochondrial, gene COX7C, UniProt Q8SQ80
  Location: Mitochondrion inner membrane; Single-pass membrane protein
  Function: Component of the cytochrome c oxidase, the last enzyme in the mitochondrial electron transport chain which drives oxidative phosphorylation. The respiratory chain contains 3 multisubunit complexes succinate dehydrogenase (complex II, CII), ubiquinol-cytochrome c oxidoreductase (cytochrome b-c1 complex, complex III, CIII) and cytochrome c oxidase (complex IV, CIV), that cooperate to transfer electrons derived from NADH and succinate to molecular oxygen, creating an electrochemical gradient over the inner membrane that drives transmembrane transport and the ATP synthase. Cytochrome c oxidase is the component of the respiratory chain that catalyzes the reduction of oxygen to water. Electrons originating from reduced cytochrome c in the intermembrane space (IMS) are transferred via the dinuclear copper A center (CU(A)) of subunit 2 and heme A of subunit 1 to the active site in subunit 1, a binuclear center (BNC) formed by heme A3 and copper B (CU(B)). The BNC reduces molecular oxygen to 2 water molecules using 4 electrons from cytochrome c in the IMS and 4 protons from the mitochondrial matrix.
  Evidence for the pathway: by similarity
Member: Cytochrome c oxidase subunit 8A, mitochondrial, gene COX8A, UniProt Q8SQ78
  Location: Mitochondrion inner membrane; Single-pass membrane protein
  Function: Component of the cytochrome c oxidase, the last enzyme in the mitochondrial electron transport chain which drives oxidative phosphorylation. The respiratory chain contains 3 multisubunit complexes succinate dehydrogenase (complex II, CII), ubiquinol-cytochrome c oxidoreductase (cytochrome b-c1 complex, complex III, CIII) and cytochrome c oxidase (complex IV, CIV), that cooperate to transfer electrons derived from NADH and succinate to molecular oxygen, creating an electrochemical gradient over the inner membrane that drives transmembrane transport and the ATP synthase. Cytochrome c oxidase is the component of the respiratory chain that catalyzes the reduction of oxygen to water. Electrons originating from reduced cytochrome c in the intermembrane space (IMS) are transferred via the dinuclear copper A center (CU(A)) of subunit 2 and heme A of subunit 1 to the active site in subunit 1, a binuclear center (BNC) formed by heme A3 and copper B (CU(B)). The BNC reduces molecular oxygen to 2 water molecules using 4 electrons from cytochrome c in the IMS and 4 protons from the mitochondrial matrix.
  Evidence for the pathway: by similarity
Member: Cytochrome c oxidase subunit 1, gene MT-CO1, UniProt Q9ZXY2, EC 7.1.1.9
  4 Fe(II)-[cytochrome c] + O2 + 8 H(+)(in) => 4 Fe(III)-[cytochrome c] + 2 H2O + 4 H(+)(out) [RHEA:11436]
  Cofactors: heme, Cu cation
  Location: Mitochondrion inner membrane; Multi-pass membrane protein
  Evidence for the pathway: by similarity

Pathway: oxidative phosphorylation (energy metabolism) in Papio hamadryas (Hamadryas baboon).
